A lipid-related gene of Arabidopsis thaliana (LIPID MAPS Proteome Database).

Together, these records describe RSR4, Pyridoxal biosynthesis protein PDX1.3 (Arabidopsis thaliana).